Curated chemical-gene interactions, Comparative Toxicogenomics Database
Organism: Caenorhabditis elegans

Effects on cell and tissue processes:
- the compound affects meiotic chromosome separation (PMID 30763314)

Compound: Xylenes (MeSH D014992)
